Candidate Homo sapiens genes, from OCR of the figure and alias matching: SDHA, BNIP3, NOD1, NOD2

Caption: After uptake into mammalian cells there is a response to L. pneumophila that threatens to terminate intracellular growth by causing host cell death. The cell death pathways have both necrotic as well as apoptotic character, and require the presence of an intact Dot/Icm translocation system. The individual L. pneumophila components or translocated substrates that cause cell death have not been identified. In addition, there are at least two translocated substrates that interfere with host cell death. SdhA is required to inhibit multiple pathways that lead to cell death after L. pneumophila contact with host cells, and its absence causes a defect in intracellular replication within macrophages. L. pneumophila also activates the host transcription factor NFκB to promote expression of anti-apoptotic genes to delay host cell death; however, the mechanism by which this occurs has not yet been determined. At later stages of infection, SidF directly inhibits an apoptotic pathway by interfering with pro-death proteins in the Rambo family. See text.
Paper: The Legionella pneumophila replication vacuole: making a cozy niche inside host cells. Ralph R. Isberg, et al. Nat Rev Microbiol. ;7(1):13-24. PMC2631402, F4
Pathway figure: The Legionella pneumophila replication vacuole: making a cozy niche inside host cells
